Regulator: dabigatran
Type: chemical
Organism: Homo sapiens
Identifier: CHEBI:70752

Targets:
- dabigatran (chemical) down-regulates F2 by chemical inhibition. Other